# 4-methylaminobutanoate:oxygen oxidoreductase (formaldehyde-forming)
KEGG reaction R10102
Also called: 4-methylaminobutanoate:oxygen oxidoreductase (demethylating)

[Equation]
4-Methylaminobutyrate + Oxygen + H2O <=> 4-Aminobutanoate + Formaldehyde + Hydrogen peroxide

[Compounds]
* H2O (C00001, H2O)
* Oxygen (C00007, O2)
* Hydrogen peroxide (C00027, H2O2)
* Formaldehyde (C00067, CH2O)
* 4-Aminobutanoate (C00334, C4H9NO2)
* 4-Methylaminobutyrate (C15987, C5H11NO2)

[Substrate-product pairs]
* 4-Aminobutanoate / 4-Methylaminobutyrate (RC00060)
* Formaldehyde / 4-Methylaminobutyrate (RC00557)
* Oxygen / Hydrogen peroxide (RC02755)

[Pathways]
* Nicotinate and nicotinamide metabolism (map00760)
* Microbial metabolism in diverse environments (map01120)

[Enzymes]
* 4-methylaminobutanoate oxidase (formaldehyde-forming) (EC 1.5.3.19)

[Orthologs]
* 4-methylaminobutanoate oxidase (formaldehyde-forming) (mabO, K19191)

[Cross-references]
* RHEA: 33910
